# Gestrinone
Organism: Homo sapiens

Receptors in cell-cell communication lists:
PGR (Progesterone receptor): listed by MetaLinksDB; metabolite binding; score 923